Smarca2: innate immunity interactions
Curated in InnateDB. Organism: Mus musculus.

Smarca2 physically associates with Alpl promoter (physical association; Alpl DNA). chromatin immunoprecipitation assay, fibroblast, embryonic fibroblast cell line, PMID 22270475